Data on one enzyme class from the literature (BRENDA)
Substrates and products in Zea mays: 2-hydroxy-2H-1,4-benzoxazin-3(4H)-one + [reduced NADPH-hemoprotein reductase] + O2 -> 2,4-dihydroxy-2H-1,4-benzoxazin-3(4H)-one + [oxidized NADPH-hemoprotein reductase] + H2O [Glawischnig 1999, Bailey 1991]; 2-hydroxy-2H-1,4-benzoxazin-3(4H)-one + NADPH + H+ + O2 <=> 2,4-dihydroxy-2H-1,4-benzoxazin-3(4H)-one + NADP+ + H2O [Bailey 1991]; no activity with NADH and FAD [Bailey 1991]
Cofactors in Zea mays: cytochrome P450 [Glawischnig 1999, Persans 2001]; cytochrome P-450 (dependent on) [Bailey 1991]
Activators (+) in Zea mays: EDTA (49% enhancement of activity at 5 mM) [Bailey 1991]; not affected by 5 mM diethyldithiocarbamate [Bailey 1991]
Inhibitors (-) in Zea mays: 2,2'-dipyridyl (5 mM inhibits activity by 57%) [Bailey 1991]; Ca2+ (5 mM Ca2+ inhibits activity by 69%) [Bailey 1991]; carbon monoxide (the effect of carbon monoxide can be reversed by exposing the enzyme to 450 nanometer light during the incubation period) [Bailey 1991]; cytochrome c [Bailey 1991]; Fe2+ (5 mM Fe2+ inhibits activity by 64%) [Bailey 1991]; Hg2+ (complete inhibition at 5 mM) [Bailey 1991]; Mg2+ (5 mM Mg2+ inhibits activity by 45%) [Bailey 1991]; Mn2+ (complete inhibition at 5 mM) [Bailey 1991]; N-ethylmaleimide (5 mM inhibits activity by 97%) [Bailey 1991]; N2 (the effect of nitrogen can be reversed by exposing the enzyme to air) [Bailey 1991]; NADP+ [Bailey 1991]; NaN3 (5 mM NaN3 inhibits activity by 16%) [Bailey 1991]; p-chloromercuribenzoate (5 mM inhibits activity by 58%) [Bailey 1991]; Zn2+ (complete inhibition at 5 mM) [Bailey 1991]
KM in Zea mays: 0.005 mM for 2-hydroxy-2H-1,4-benzoxazin-3(4H)-one (recombinant enzyme, in 50 mM potassium phosphate, pH 7.5, at 25°C) [Glawischnig 1999]; 0.007 mM for 2-hydroxy-2H-1,4-benzoxazin-3(4H)-one (native enzyme, in 50 mM potassium phosphate, pH 7.5, at 25°C) [Glawischnig 1999]; 0.005 mM for NADPH (in 50 mM HEPES, pH 8.5, at 35°C) [Bailey 1991]; 0.013 mM for 2-hydroxy-2H-1,4-benzoxazin-3(4H)-one (in 50 mM HEPES, pH 8.5, at 35°C) [Bailey 1991]
Specific activity in Zea mays: 0.00016 µmol/min/mg (recombinant enzyme, using 2-hydroxy-2H-1,4-benzoxazin-3(4H)-one as substrate, at pH 7.5 and 25°C) [Glawischnig 1999]
Expression in Zea mays: CYP71C3 transcripts are not induced in root tissues by either naphthalic anhydride or naphthalic anhydride/triasulfuron treatment [Persans 2001]; up-regulated (CYP71C3 is 2.8fold induced in 2.5 day old naphthalic anhydride-treated seedling shoots, 2fold induced in 6.5 day old naphthalic anhydride-treated seedling shoots, and 5fold induced in 2.5 day old naphthalic anhydride/triasulfuron-treated seedling shoots. The pathogens Erwinia stuartii and Acidovorax avenae induce CYP71C3 transcript 1.9 and 2.7fold, respectively) [Persans 2001]
Localisation in Zea mays: microsome [Glawischnig 1999, Bailey 1991]
Source tissue in Zea mays: root [Persans 2001]; seedling [Persans 2001, Bailey 1991]
pH optimum in Zea mays: 7.5 [Bailey 1991]
Temperature optimum in Zea mays: 35 °C [Bailey 1991]
Thermal stability in Zea mays: 100 °C (heating the enzyme for 10 min at 100°C in a boiling water bath results in a total loss of activity) [Bailey 1991]
Stability in Zea mays: extraction of microsomes in the absence of dithioerythritol results in total loss of activity, but exclusion of dithioerythritol from the assay buffer has no effect on enzyme activity [Bailey 1991]
Cloning in Zea mays: expressed in Saccharomyces cerevisiae strain WAT11 and in Escherichia coli strain BL21 (DE3) [Glawischnig 1999]

Enzyme: EC 1.14.14.110: 2-hydroxy-1,4-benzoxazin-3-one monooxygenase.
BRENDA pathways: benzoxazinoid glucosides biosynthesis
KEGG pathways: Benzoxazinoid biosynthesis; Biosynthesis of secondary metabolites
MetaCyc pathways: DIBOA-glucoside biosynthesis
Protein in Zea mays: hybrid Blizzard [Glawischnig 1999]; studied in [Persans 2001, Bailey 1991]
Names used in Zea mays: BX5 [Glawischnig 1999]; Cyp71C3 [Persans 2001]; benzoxazinone N-monooxygenase [Bailey 1991]

References:
[Glawischnig 1999] Glawischnig, E.; Grün, S.; Frey, M.; Gierl, A. Cytochrome P450 monooxygenases of DIBOA biosynthesis: Specificity and conservation among grasses (1999), Phytochemistry, 50, 925-930.
[Persans 2001] Persans, M.; Wang, J.; Schuler, M. Characterization of maize cytochrome P450 monooxygenases induced in response to safeners and bacterial pathogens (2001), Plant Physiol., 125, 1126-1138.
[Bailey 1991] Bailey, B.A.; Larson, R.L. Maize microsomal benzoxazinone N-monooxygenase (1991), Plant Physiol., 95, 792-796.